Reaction: 2,3-dihydro-2-S-glutathionyl-3-hydroxy bromobenzene glutathione-lyase (epoxide-forming)
KEGG reaction R07070

Equation
Bromobenzene-2,3-oxide + Glutathione <=> 2,3-Dihydro-2-S-glutathionyl-3-hydroxy bromobenzene

Compounds
Glutathione (C00051, C10H17N3O6S)
Bromobenzene-2,3-oxide (C14840, C6H5BrO)
2,3-Dihydro-2-S-glutathionyl-3-hydroxy bromobenzene (C14848, C16H22BrN3O7S)

Substrate-product pairs
Glutathione / 2,3-Dihydro-2-S-glutathionyl-3-hydroxy bromobenzene (RC01704)
Bromobenzene-2,3-oxide / 2,3-Dihydro-2-S-glutathionyl-3-hydroxy bromobenzene (RC01765)

Pathways
Metabolism of xenobiotics by cytochrome P450 (map00980)

Enzymes
glutathione transferase (EC 2.5.1.18)

Orthologs
glutathione S-transferase (GST, gst, K00799): human GSTO2, GSTA5, GSTT4, GSTA1, GSTA2, GSTA3, GSTA4, GSTM1, GSTM2, GSTM3, GSTM4, GSTM5, GSTP1, GSTT1, GSTT2, MGST1, MGST2, MGST3, GSTT2B, GSTO1; budding yeast GTT1, URE2; Arabidopsis GSTF7, GSTF6, GSTF5, GSTF4, GSTU18, ERD9, GSTU24, GSTU25, GSTU26, GSTU13, GSTU14, GSTF14, GSTU28, GSTU15, GSTU16, AT1G65820, GSTU12, GSTU11, GSTU10, GSTU23, GSTU22, GSTU21, GSTU20, GSTU19, GSTF3, GSTU7, GSTU6, GSTU5, GSTU4, GSTU3, GSTU2, GSTU1, GSTF9, GSTF10, GSTF8, GSTF11, GSTU8, GSTU27, GSTL2, ATGSTF13, GSTF2, GSTL1, GSTL3, GSTF12, GSTT1, GSTT3, GSTT2, GSTU9; E. coli gstB, gstA, yfcF
prostaglandin-H2 D-isomerase / glutathione transferase (HPGDS, K04097): human HPGDS
glutathione S-transferase kappa 1 (GSTK1, K13299): human GSTK1
glutathione S-transferase P (GSTP, K23790): human GSTP1

Comment
glutathione S-transferase
